PHF11: innate immunity interactions
Curated in InnateDB. Organism: Homo sapiens.

- PHF11 interacts with AGPAT2 (physical association). two hybrid array, PMID 21988832
- PHF11 interacts with CSNK2B (physical association). two hybrid array, PMID 21988832
- PHF11 interacts with IFNG (physical association; IFNG dna). chromatin immunoprecipitation assay, T cell, T-lymphocyte cell line, PMID 20421878
- PHF11 interacts with MCPH1 (physical association). two hybrid array, PMID 21988832
- PHF11 interacts with NAA38 (physical association). two hybrid array, PMID 21988832
- PHF11 interacts with PIAS4 (physical association). two hybrid array, PMID 21988832
- PHF11 interacts with RELA (physical association). anti tag coimmunoprecipitation, T cell, cytotoxic T-lymphocyte cell line, PMID 18405956